ZNF550 (Homo sapiens): relations recorded in Comparative Toxicogenomics Database

ZNF550 is affected by 2,2',4,4'-Tetrabromodiphenyl ether [PMID 19095052]; 2,3,7,8-tetrachlorodibenzodioxine [PMID 22574217]; N(alpha)-methyl-L-tryptophan [PMID 31054353]; Resveratrol [PMID 23557933]; Zinc deficiency [PMID 22171008]; aflatoxin B1 [PMID 27153756]; copper(II) oxide [PMID 22077320]; copper(II) sulfate [PMID 19549813]; ethyl methanesulfonate [PMID 23649840]; fonofos [PMID 22847954]; formaldehyde [PMID 23649840]; gallic acid [PMID 34408198]; gold molecular entity [PMID 34973136]; methyl methanesulfonate [PMID 23649840]; paracetamol [PMID 22230336]; parathion [PMID 22847954]; phenobarbital [PMID 19159669]; sodium arsenite [PMID 34032870]; sunitinib [PMID 31533062]; terbufos [PMID 22847954].